# Probable tRNA sulfurtransferase (gene THII, UniProt Q1JHI4, HMDBP12322); also called Sulfur carrier protein ThiS sulfurtransferase, Thiamine biosynthesis protein ThiI, tRNA 4-thiouridine synthase

Organism: Streptococcus pyogenes MGAS10270
EC: 2.8.1.4
Specific function: Catalyzes the ATP-dependent transfer of a sulfur to tRNA to produce 4-thiouridine in position 8 of tRNAs, which functions as a near-UV photosensor. Also catalyzes the transfer of sulfur to the sulfur carrier protein ThiS, forming ThiS-thiocarboxylate. This is a step in the synthesis of thiazole, in the thiamine biosynthesis pathway. The sulfur is donated as persulfide by IscS.
Domains: ThiI (PF02568), THUMP (PF02926)

## Pathways
Biosynthesis of cofactors (map01240); Sulfur relay system (map04122); thiamine diphosphate biosynthesis; Thiamine metabolism (map00730)

## Associated metabolites
4-Thiouridine

## Gene Ontology
Biological process: tRNA thio-modification; thiamine diphosphate biosynthetic process; thiamine biosynthetic process
Cellular component: cytoplasm
Molecular function: ATP binding; tRNA binding; tRNA adenylyltransferase activity; sulfurtransferase activity

## References
PMID 16636287